Pathway: spermidine degradation
Organism: Erythroxylum coca (Coca plant)

Class: Amine and polyamine degradation

Member: Spermidine flavin-dependent amine oxidase, gene AOF1, UniProt A0A9E9KUG4, EC 1.5.3.-
  Cofactors: FAD
  Location: Peroxisome
  Function: Oxidoreductase involved in early steps of the biosynthesis of tropane (e.g. cocaine) alkaloids natural products, acting as toxic repellents against herbivorous predators and exhibiting antispasmodic, stimulant, anticholinergic and psychoactive effects in medical use (PubMed:36442128). Catalyzes the conversion of N-methylspermidine to N-methylputrescine (PubMed:36442128).
  Evidence for the pathway: experimental (PMID:36442128)
